Organism: Homo sapiens
Modification: phosphorylation

Substrates and sites (the sources may list a subunit or partner of the modifying enzyme):
- AKT1: Thr450 [HPRD, PhosphoSite, SIGNOR, phosphoELM; PMID 18566586]; Ser473 [REACH, SIGNOR, Sparser; PMID 15718470, 19844585, 21157483, 21592956, 22272775, 31931659, 33633735]
- AMOTL2: Ser759 [PhosphoSite, SIGNOR; PMID 25998128]
- EEF2K: Tyr69 [SIGNOR; PMID 35513296]; Ser70 [SIGNOR; PMID 35513296]; Ser72 [HPRD, PhosphoSite, SIGNOR, phosphoELM; PMID 35513296]; Ser74 [HPRD, PhosphoSite, SIGNOR, phosphoELM; PMID 35513296]
- EIF4EBP1: Thr36 [KEA, REACH, RLIMS-P, SIGNOR, Sparser; PMID 11691836, 17386266, 10405182, 10471835, 12370290, 17510057, 20670887, 23077579, 9405468, 9465032]; Thr37 [SIGNOR; PMID 12747827, 23486913]; Thr45 [SIGNOR; PMID 9465032]; Thr46 [REACH, SIGNOR; PMID 26608079, 28374905, 12747827, 23486913]; Ser65 [SIGNOR; PMID 12747827, 23486913]; Thr70 [REACH, SIGNOR; PMID 29611762, 10942774, 12747827, 23486913]
- ELP1: Ser1174 [SIGNOR; PMID 29925953]
- FBXW8: Ser85 [SIGNOR; PMID 23142081]
- ISCU: Ser14 [HPRD, PhosphoSite, SIGNOR; PMID 23508953]
- JMJD1C: Thr505 [REACH, SIGNOR, Sparser; PMID 32034158]
- MAF1: Ser60 [SIGNOR; PMID 20516213]; Ser68 [SIGNOR; PMID 20516213]; Ser75 [SIGNOR; PMID 20516213]
- NRBF2: Ser113 [PhosphoSite, SIGNOR, Sparser; PMID 28059666]; Ser120 [PhosphoSite, SIGNOR, Sparser; PMID 28059666]
- PIP4K2C: Ser324 [PhosphoSite, SIGNOR; PMID 25372051]; Ser328 [PhosphoSite, SIGNOR; PMID 25372051]
- PRKCE: Thr710 [PhosphoSite, SIGNOR; PMID 21806543]
- RPS6KB1: Thr390 [SIGNOR; PMID 11914378]; Thr412 [REACH, SIGNOR; PMID 28249155, 10567431, 10579915, 15809305, 17510057]
- RRM1: Ser631 [PhosphoSite, SIGNOR; PMID 34126361]
- SGK1: Ser422 [SIGNOR; PMID 18925875, 18570873]
- SLC7A11: Ser26 [PhosphoSite, REACH, SIGNOR, Sparser; PMID 33401748, 28648777]
- TFEB: Ser142 [REACH, RLIMS-P, SIGNOR, Sparser; PMID 22343943, 26076903, 26115100, 29457983, 30120233, 30894069, 31987928, 32662822, 33176151, 33252196, 33674554, 33679452, 34336103, 34769510, 35082964]; Ser211 [SIGNOR; PMID 22692423]
- YAP1: Ser436 [PhosphoSite, SIGNOR; PMID 34343821]

Enzyme: MLST8
Protein name: Target of rapamycin complex subunit LST8